Dermatitis, Occupational
Organism: Homo sapiens
Source: DisGeNet, disease

Members (4):
ALDH2, HLA-DMA, NAT1, NAT2